Pathway figure: Targeting the PARylation-Dependent Ubiquitination Signaling Pathway for Cancer Therapies
Paper: Targeting the PARylation-Dependent Ubiquitination Signaling Pathway for Cancer Therapies. Daoyuan Huang, et al. Biomolecules. 2025 Feb;15(2). PMC11852910, F4
Candidate Homo sapiens genes, from OCR of the figure and alias matching: AXIN1, PTEN, AMOT, BRD7, MAVS, PARP1, SOX9

Caption: A schematic summary of PARdU substrates involved in various pathological signaling pathways
